EC 4.2.3.79: thujopsene synthase

Reaction catalysed:
- (2E,6E)-farnesyl diphosphate = (+)-thujopsene + diphosphate
Comments:
- The recombinant enzyme from the plant Arabidopsis thaliana produces 27.3% (+)-alpha-barbatene, 17.8% (+)-thujopsene and 9.9% (+)-beta-chamigrene plus traces of other sesquiterpenoids.
- See EC 4.2.3.69 and EC 4.2.3.78.
Class: Lyases (EC 4.-.-.-) > Carbon-oxygen lyases (EC 4.2.-.-) > Acting on phosphates (EC 4.2.3.-)
Rhea reactions: (2E,6E)-farnesyl diphosphate = (+)-thujopsene + diphosphate (RHEA:30375)
Cofactors recorded on its proteins: Mg(2+) (2), Mn(2+) (2)
Pathways recorded on its proteins:
- Secondary metabolite biosynthesis; terpenoid biosynthesis (2)

Swiss-Prot proteins (2 in 2 organisms):
- Arabidopsis thaliana (Mouse-ear cress): BS (Q4KSH9)
- Solanum habrochaites (Wild tomato) (Lycopersicon hirsutum): TPS14b (G8H5N1)
